Reaction: Gal-beta1->3GlcNAc-beta1->3Gal-beta1->4Glc-beta-pNP + H2O <-> p-Nitrophenyl-beta-D-glucoside + Gal-beta1->3GlcNAc-beta1->3Gal (SABIO-RK)

Citrobacter freundii: keratan-sulfate endo-1,4-beta-galactosidase (EC 3.2.1.103). Source: Kinetic studies on endo-beta-galactosidase by a novel colorimetric assay and synthesis of N-acetyllactosamine-repeating oligosaccharide beta-glycosides using its transglycosylation activity (PMID 12950254).
  - Gal-beta1->3GlcNAc-beta1->3Gal-beta1->4Glc-beta-pNP + H2O => p-Nitrophenyl-beta-D-glucoside + Gal-beta1->3GlcNAc-beta1->3Gal; rate law Michaelis-Menten; pH 5.8, 37 °C; concentration(Gal-beta1->3GlcNAc-beta1->3Gal-beta1->4Glc-beta-pNP) 0.00025 to 0.0015 M, kcat/Km(Gal-beta1->3GlcNAc-beta1->3Gal-beta1->4Glc-beta-pNP) 1150 M^-1 s^-1, Vmax 5.867e-05 mol s^-1 g^-1, Km(Gal-beta1->3GlcNAc-beta1->3Gal-beta1->4Glc-beta-pNP) 0.00142 M, kcat 1.64 s^-1, Vmax/Km(Gal-beta1->3GlcNAc-beta1->3Gal-beta1->4Glc-beta-pNP) 0.04167 l g^-1 s^-1